Cofactor and Prosthetic Group Biosynthesis in Corynebacterium glutamicum ATCC 13032
Subsystem of iCW773R, a genome-scale metabolic model of Corynebacterium glutamicum ATCC 13032. It holds 109 reactions and 112 genes.
The model file names no subsystems; reactions are grouped by the subsystem or pathway that their identifiers have in BiGG, VMH, KEGG or MetaCyc, so a group may be only a fragment of its pathway.

1. acyl-carrier protein synthase, EC 2.7.8.7
   apoprotein + CoA -> acyl carrier protein + H+ + Adenosine 3',5'-bisphosphate  (cytosol)
   Genes: acpS or CGL_RS13375 or Cgl2872

2. 4-amino-4-deoxychorismate synthase, EC 2.6.1.85
   chorismate + L-Glutamine -> 4-amino-4-deoxychorismate + L-Glutamate  (cytosol)
   Genes: pabB

3. 4-aminobenzoate synthase, EC 4.1.3.38
   4-amino-4-deoxychorismate -> 4-Aminobenzoate + H+ + Pyruvate  (cytosol)
   Genes: CGL_RS12880

4. dihydropteroate synthase, EC 2.5.1.15
   4-Aminobenzoate + 6-hydroxymethyl-dihydropterin pyrophosphate -> Dihydropteroate + Diphosphate  (cytosol)
   Genes: folP or Cgl2694

5. dihydrofolate synthase, EC 6.3.2.12
   ATP + Dihydropteroate + L-Glutamate -> ADP + 7,8-Dihydrofolate + H+ + Phosphate  (cytosol)
   Genes: Cgl2375

6. dihydrofolate reductase, EC 1.5.1.3
   7,8-Dihydrofolate + H+ + NADPH <-> NADP+ + 5,6,7,8-Tetrahydrofolate  (cytosol)
   Genes: CGL_RS04240

7. 1-deoxy-D-xylulose 5-phosphate synthase, EC 2.2.1.7
   Glyceraldehyde 3-phosphate + H+ + Pyruvate -> CO2 + 1-deoxy-D-xylulose 5-phosphate  (cytosol)
   Genes: dxs

8. 1-deoxy-D-xylulose reductoisomerase, EC 1.1.1.267
   1-deoxy-D-xylulose 5-phosphate + H+ + NADPH -> 2-C-methyl-D-erythritol 4-phosphate + NADP+  (cytosol)
   Genes: dxr

9. 2-C-methyl-D-erythritol 4-phosphate cytidylyltransferase, EC 2.7.7.60
   2-C-methyl-D-erythritol 4-phosphate + CTP + H+ -> 4-(cytidine 5'-diphospho)-2-C-methyl-D-erythritol + Diphosphate  (cytosol)
   Genes: ispD

10. 4-(cytidine 5'-diphospho)-2-C-methyl-D-erythritol kinase, EC 2.7.1.148
   4-(cytidine 5'-diphospho)-2-C-methyl-D-erythritol + ATP -> 2-phospho-4-(cytidine 5'-diphospho)-2-C-methyl-D-erythritol + ADP + H+  (cytosol)
   Genes: CGL_RS04565

11. 2-C-methyl-D-erythritol 2,4-cyclodiphosphate synthase, EC 4.6.1.12
   2-phospho-4-(cytidine 5'-diphospho)-2-C-methyl-D-erythritol -> 2-C-methyl-D-erythritol 2,4-cyclodiphosphate + CMP  (cytosol)
   Genes: ispF

12. 2C-methyl-D-erythritol 2,4 cyclodiphosphate dehydratase, EC 1.17.7.1
   2-C-methyl-D-erythritol 2,4-cyclodiphosphate + NADH -> 1-hydroxy-2-methyl-2-(E)-butenyl 4-diphosphate + H2O + NAD+  (cytosol)
   Genes: Cgl2014

13. 1-hydroxy-2-methyl-2-(E)-butenyl 4-diphosphate reductase (dmpp), EC 1.17.1.2
   1-hydroxy-2-methyl-2-(E)-butenyl 4-diphosphate + H+ + NADH -> Dimethylallyl diphosphate + H2O + NAD+  (cytosol)
   Genes: CGL_RS05120

14. dimethylallyltranstransferase, EC 2.5.1.1
   Dimethylallyl diphosphate + Isopentenyl diphosphate -> Geranyl diphosphate + Diphosphate  (cytosol)
   Genes: Cgl0626 or Cgl2172

15. geranyltranstransferase, EC 2.5.1.10
   Geranyl diphosphate + Isopentenyl diphosphate -> Farnesyl diphosphate + Diphosphate  (cytosol)
   Genes: Cgl0626 or CGL_RS12560

16. Octaprenyl pyrophosphate synthase, EC 2.5.1.90
   Farnesyl diphosphate + 5 Isopentenyl diphosphate -> all-trans-Octaprenyl diphosphate + 5 Diphosphate  (cytosol)
   Genes: CGL_RS02400

17. Undecaprenyl diphosphate synthase, EC 2.5.1.31
   Farnesyl diphosphate + 8 Isopentenyl diphosphate -> 8 Diphosphate + Undecaprenyl diphosphate  (cytosol)
   Genes: CGL_RS11320

18. isopentenyl-diphosphate D-isomerase, EC 5.3.3.2
   Isopentenyl diphosphate <-> Dimethylallyl diphosphate  (cytosol)
   Genes: idi

19. 1-hydroxy-2-methyl-2-(E)-butenyl 4-diphosphate reductase (ipdp), EC 1.17.1.2
   1-hydroxy-2-methyl-2-(E)-butenyl 4-diphosphate + H+ + NADH -> H2O + Isopentenyl diphosphate + NAD+  (cytosol)
   Genes: CGL_RS05120

20. gamma-glutamylcysteine synthetase, EC 6.3.2.2
   ATP + L-Cysteine + L-Glutamate -> ADP + Gamma-L-Glutamyl-L-cysteine + H+ + Phosphate  (cytosol)
   Genes: CGL_RS13640

21. O-Phospho-4-hydroxy-L-threonine:2-oxoglutarate aminotransferase, EC 2.6.1.52
   L-Glutamate + 2-Oxo-3-hydroxy-4-phosphobutanoate <-> 2-Oxoglutarate + O-Phospho-4-hydroxy-L-threonine  (cytosol)
   Genes: serC

22. 2-succinyl-5-enolpyruvyl-6-hydroxy-3-cyclohexene-1-carboxylate synthase, EC 2.2.1.9
   2-Oxoglutarate + H+ + Isochorismate -> 2-succinyl-5-enolpyruvyl-6-hydroxy-3-cyclohexene-1-carboxylate + CO2  (cytosol)
   Genes: menD

23. glutamyl-tRNA synthetase, EC 6.1.1.17
   ATP + L-Glutamate + tRNA (Glu) -> AMP + L-Glutamyl-tRNA(Glu) + Diphosphate  (cytosol)
   Genes: (gluQRS and Cgl1293) or cgtRNA_3556 or cgtRNA_3557 or cgtRNA_3584

24. glutamyl-tRNA reductase, EC 1.2.1.70
   L-Glutamyl-tRNA(Glu) + H+ + NADPH -> L-Glutamate 1-semialdehyde + NADP+ + tRNA (Glu)  (cytosol)
   Genes: CGL_RS01805

25. glutamate-1-semialdehyde aminotransferase, EC 5.4.3.8
   L-Glutamate 1-semialdehyde <-> 5-Amino-4-oxopentanoate  (cytosol)
   Genes: hemL

26. porphobilinogen synthase, EC 4.2.1.24
   2 5-Amino-4-oxopentanoate -> 2 H2O + H+ + Porphobilinogen  (cytosol)
   Genes: hemB

27. hydroxymethylbilane synthase, EC 2.5.1.61
   H2O + 4 Porphobilinogen -> Hydroxymethylbilane + 4 Ammonium  (cytosol)
   Genes: hemC

28. uroporphyrinogen-III synthase, EC 4.2.1.75
   Hydroxymethylbilane -> H2O + Uroporphyrinogen III  (cytosol)
   Genes: Cgl0429

29. uroporphyrinogen methyltransferase, EC 2.1.1.107
   2 S-Adenosyl-L-methionine + Uroporphyrinogen III -> 2 S-Adenosyl-L-homocysteine + dihydrosirohydrochlorin（precorrin 2） + H+  (cytosol)
   Genes: Cgl0429 or cobA

30. uroporphyrinogen decarboxylase (uroporphyrinogen III), EC 4.1.1.37
   4 H+ + Uroporphyrinogen III -> 4 CO2 + Coproporphyrinogen III  (cytosol)
   Genes: hemE

31. coproporphyrinogen oxidase (O2 required), EC 1.3.3.3
   Coproporphyrinogen III + 2 H+ + O2 -> 2 CO2 + 2 H2O + Protoporphyrinogen IX  (cytosol)

32. protoporphyrinogen oxidase (aerobic), EC 1.3.3.4
   1.5 O2 + Protoporphyrinogen IX -> 3 H2O + Protoporphyrin  (cytosol)
   Genes: CGL_RS02220

33. Ferrochelatase, EC 4.99.1.1
   Fe2+ + Protoporphyrin -> 2 H+ + Protoheme  (cytosol)
   Genes: CGL_RS07705 and CGL_RS12960

34. protoporphyrinogen oxidase (anaerobic), EC 1.3.3.4
   3 Fumarate + Protoporphyrinogen IX -> Protoporphyrin + 3 Succinate  (cytosol)
   Genes: CGL_RS02220

35. Oxygen Independent coproporphyrinogen-III oxidase, EC 1.3.99.22
   2 S-Adenosyl-L-methionine + Coproporphyrinogen III -> 2 CO2 + 2 5'-Deoxyadenosine + 2 L-Methionine + Protoporphyrinogen IX  (cytosol)
   Genes: Cgl2292

36. Adenosyl cobinamide kinase, EC 2.7.1.156
   Adenosyl cobinamide + ATP -> Adenosyl cobinamide phosphate + ADP + H+  (cytosol)
   Genes: CGL_RS10915

37. Adenosyl cobinamide phosphate guanyltransferase, EC 2.7.7.62
   Adenosyl cobinamide phosphate + GTP + H+ -> Adenosine-GDP-cobinamide + Diphosphate  (cytosol)
   Genes: CGL_RS10915

38. Adenosylcobalamin 5'-phosphate synthase, EC 2.7.8.26
   Adenosine-GDP-cobinamide + N1-(alpha-D-ribosyl)-5,6-dimethylbenzimidazole -> Adenosylcobalamin + GMP + H+  (cytosol)
   Genes: CGL_RS10925

39. adenosylmethionine-8-amino-7-oxononanoate transaminase, EC 2.6.1.62
   8-Amino-7-oxononanoate + S-Adenosyl-L-methionine <-> S-Adenosyl-4-methylthio-2-oxobutanoate + 7,8-Diaminononanoate  (cytosol)
   Genes: CGL_RS12995

40. dethiobiotin synthase, EC 6.3.3.3
   ATP + CO2 + 7,8-Diaminononanoate -> ADP + Dethiobiotin + 3 H+ + Phosphate  (cytosol)
   Genes: bioD

41. Biotin synthase, EC 2.8.1.6
   S-Adenosyl-L-methionine + Dethiobiotin + Sulfur -> Biotin + 5'-Deoxyadenosine + H+ + L-Methionine  (cytosol)
   Genes: bioB

42. S-adenosylmethione:2-demthylmenaquinole methyltransferase (menaquinone 8), EC 2.1.1.163
   2-Demethylmenaquinol 8 + S-Adenosyl-L-methionine -> S-Adenosyl-L-homocysteine + H+ + Menaquinol 8  (cytosol)
   Genes: CGL_RS02390

43. 4-amino-2-methyl-5-phosphomethylpyrimidine synthetase, EC 4.1.99.17
   5-amino-1-(5-phospho-D-ribosyl)imidazole + H2O + NAD+ -> 4-Amino-2-methyl-5-phosphomethylpyrimidine + 2 Formate + 3 H+ + NADH  (cytosol)
   Genes: thiC

44. phosphomethylpyrimidine kinase, EC 2.7.4.7
   4-Amino-2-methyl-5-phosphomethylpyrimidine + ATP -> 2-Methyl-4-amino-5-hydroxymethylpyrimidine diphosphate + ADP  (cytosol)
   Genes: CGL_RS07320

45. 2-Methyl-4-amino-5-hydroxymethylpyrimidine diphosphatase, EC 3.6.1.-
   2-Methyl-4-amino-5-hydroxymethylpyrimidine diphosphate + H2O -> 4-Amino-2-methyl-5-phosphomethylpyrimidine + H+ + Phosphate  (cytosol)
   Genes: CGL_RS05860

46. thiamine-phosphate diphosphorylase, EC 2.5.1.3
   2-Methyl-4-amino-5-hydroxymethylpyrimidine diphosphate + 4-Methyl-5-(2-phosphoethyl)-thiazole + H+ -> Diphosphate + Thiamin monophosphate  (cytosol)
   Genes: CGL_RS07320 or CGL_RS10130 or CGL_RS00535

47. thiamine-phosphate kinase, EC 2.7.4.16
   ATP + Thiamin monophosphate -> ADP + Thiamin diphosphate  (cytosol)
   Genes: Cgl1323

48. aspartate 1-decarboxylase, EC 4.1.1.11
   L-Aspartate + H+ -> beta-Alanine + CO2  (cytosol)
   Genes: panD

49. pantothenate synthase, EC 6.3.2.1
   beta-Alanine + ATP + (R)-Pantoate -> AMP + H+ + (R)-Pantothenate + Diphosphate  (cytosol)
   Genes: panC or CGL_RS13400

50. pantothenate kinase, EC 2.7.1.33
   ATP + (R)-Pantothenate -> D-4'-Phosphopantothenate + ADP + H+  (cytosol)
   Genes: Cgl0995

51. phosphopantothenate-cysteine ligase, EC 6.3.2.5
   D-4'-Phosphopantothenate + CTP + L-Cysteine -> N-((R)-4-Phosphopantothenoyl)-L-cysteine + CMP + H+ + Diphosphate  (cytosol)
   Genes: coaBC

52. phosphopantothenoylcysteine decarboxylase, EC 4.1.1.36
   N-((R)-4-Phosphopantothenoyl)-L-cysteine + H+ -> CO2 + Pantetheine 4'-phosphate  (cytosol)
   Genes: coaBC

53. pantetheine-phosphate adenylyltransferase, EC 2.7.7.3
   ATP + H+ + Pantetheine 4'-phosphate -> Dephospho-CoA + Diphosphate  (cytosol)
   Genes: coaD

54. dephospho-CoA kinase, EC 2.7.1.24
   ATP + Dephospho-CoA -> ADP + CoA + H+  (cytosol)
   Genes: coaE

55. L-aspartate oxidase, EC 1.5.99
   L-Aspartate + Fumarate -> H+ + Iminoaspartate + Succinate  (cytosol)

56. quinolinate synthase, EC 2.5.1.72
   Dihydroxyacetone phosphate + Iminoaspartate -> 2 H2O + Phosphate + Quinolinate  (cytosol)
   Genes: Cgl1069

57. nicotinate-nucleotide diphosphorylase (carboxylating), EC 2.4.2.19
   2 H+ + 5-Phospho-alpha-D-ribose 1-diphosphate + Quinolinate -> CO2 + Nicotinate D-ribonucleotide + Diphosphate  (cytosol)
   Genes: nadC

58. Nicotinate-nucleotide dimethylbenzimidazole phosphoribosyltransferase, EC 2.4.2.21
   5,6-Dimethylbenzimidazole + Nicotinate D-ribonucleotide -> N1-(5-Phospho-alpha-D-ribosyl)-5,6-dimethylbenzimidazole + H+ + Nicotinate  (cytosol)
   Genes: cobT

59. alpha-ribazole 5-phosphate phosphatase, EC 3.1.3.73
   N1-(5-Phospho-alpha-D-ribosyl)-5,6-dimethylbenzimidazole + H2O -> Phosphate + N1-(alpha-D-ribosyl)-5,6-dimethylbenzimidazole  (cytosol)
   Genes: CGL_RS03220

60. nicotinic acid mononucleotide pyrophosphorylase, EC 2.4.2.11
   ATP + H2O + Nicotinate + 5-Phospho-alpha-D-ribose 1-diphosphate <-> ADP + Nicotinate D-ribonucleotide + Phosphate + Diphosphate  (cytosol)
   Genes: CGL_RS12515

61. cyclic pyranopterin monophosphate synthase, EC 4.1.99.18
   GTP + H2O -> Cyclic pyranopterin monophosphate + Diphosphate  (cytosol)
   Genes: moaA or Cgl0210

62. molybdopterin synthase
   Cyclic pyranopterin monophosphate + Cu2+ + 2 MoaD Protein with thiocarboxylate -> 5 H+ + 2 MoaD Protein with carboxylate + Molybdopterin  (cytosol)
   Genes: CGL_RS01095

63. molybdopterin synthase sulfurylase
   ATP + H+ + MoaD Protein with carboxylate -> MoaD Protein with bound AMP + Diphosphate  (cytosol)
   Genes: Cgl0208

64. molybdopterin adenylyltransferase, EC 2.7.7.75
   ATP + H+ + Molybdopterin -> Adenylated molybdopterin + Diphosphate  (cytosol)
   Genes: Cgl1191

65. bis-molybdenum cofactor synthase
   Molybdenum cofactor + Adenylated molybdopterin -> AMP + Bis-molybdenum cofactor + Cu2+  (cytosol)
   Genes: Cgl0212 or glp or CGL_RS05960

66. tungsten bispterin cofactor synthase
   Adenylated molybdopterin + Tungsten binding cofactor -> AMP + Tungsten bispterin cofactor + Cu2+  (cytosol)
   Genes: Cgl0212 or glp or CGL_RS05960

67. molybdenum cofactor synthase
   2 H+ + Molybdate + Adenylated molybdopterin -> AMP + Cu2+ + H2O + Molybdenum cofactor  (cytosol)
   Genes: Cgl0212 or glp or CGL_RS05960

68. tungsten pterin cofactor synthase
   2 H+ + Adenylated molybdopterin + tungstate -> AMP + Cu2+ + H2O + Tungsten binding cofactor  (cytosol)
   Genes: Cgl0212 or glp or CGL_RS05960

69. 3,4-Dihydroxy-2-butanone-4-phosphate synthase, EC 4.1.99.12
   D-Ribulose 5-phosphate -> 3,4-dihydroxy-2-butanone 4-phosphate + Formate + H+  (cytosol)
   Genes: CGL_RS07975

70. riboflavin synthase, EC 2.5.1.78
   4-(1-D-Ribitylamino)-5-aminouracil + 3,4-dihydroxy-2-butanone 4-phosphate -> 6,7-Dimethyl-8-(1-D-ribityl)lumazine + 2 H2O + Phosphate  (cytosol)
   Genes: ribH

71. riboflavin synthase, EC 2.5.1.9
   2 6,7-Dimethyl-8-(1-D-ribityl)lumazine -> 4-(1-D-Ribitylamino)-5-aminouracil + Riboflavin  (cytosol)
   Genes: CGL_RS07980

72. riboflavin kinase, EC 2.7.1.26
   ATP + Riboflavin <-> ADP + FMN + H+  (cytosol)
   Genes: CGL_RS09840

73. FMN adenylyltransferase, EC 2.7.7.2
   ATP + FMN + H+ -> FAD + Diphosphate  (cytosol)
   Genes: CGL_RS09840

74. diaminohydroxyphosphoribosylaminopryrimidine deaminase (25drapp), EC 3.5.4.26
   2,5-Diamino-6-(ribosylamino)-4-(3H)-pyrimidinone 5'-phosphate + H2O + H+ -> 5-Amino-6-(5'-phosphoribosylamino)uracil + Ammonium  (cytosol)
   Genes: ribD or CGL_RS09435

75. GDP diphosphokinase, EC 2.7.6.5
   ATP + GDP -> AMP + H+ + Guanosine 3',5'-bis(diphosphate)  (cytosol)
   Genes: CGL_RS05865

76. guanosine-3',5'-bis(diphosphate) 3'-diphosphatase, EC 2.7.6.5
   H2O + Guanosine 3',5'-bis(diphosphate) -> GDP + Diphosphate  (cytosol)
   Genes: CGL_RS08255

77. glutathione oxidoreductase, EC 1.8.1.7
   Oxidized glutathione + H+ + NADPH <-> 2 Reduced glutathione + NADP+  (cytosol)
   Genes: mtr

78. glutathione hydralase, EC 2.3.2.2
   Reduced glutathione + H2O -> Cys-Gly + L-Glutamate  (cytosol)
   Genes: Cgl0954

79. GTP cyclohydrolase I, EC 3.5.4.16
   GTP + H2O -> 2-Amino-4-hydroxy-6-(erythro-1,2,3-trihydroxypropyl)dihydropteridine triphosphate + Formate + H+  (cytosol)
   Genes: Cgl2695

80. dihydroneopterin triphosphate 2'-epimerase, EC 5.1.99.
   2-Amino-4-hydroxy-6-(erythro-1,2,3-trihydroxypropyl)dihydropteridine triphosphate <-> Dihydromonapterin-triphosphate  (cytosol)
   Genes: folB

81. GTP diphosphokinase, EC 2.7.6.5
   ATP + GTP -> AMP + Guanosine 3'-diphosphate 5'-triphosphate + H+  (cytosol)
   Genes: CGL_RS08255

82. guanosine 3'-diphosphate 5'-triphosphate 3'-diphosphatase, EC 3.1.7.2
   Guanosine 3'-diphosphate 5'-triphosphate + H2O -> GTP + Diphosphate  (cytosol)
   Genes: CGL_RS06545

83. guanosine-5'-triphosphate,3'-diphosphate diphosphatase, EC 3.6.1.40
   Guanosine 3'-diphosphate 5'-triphosphate + H2O -> H+ + Phosphate + Guanosine 3',5'-bis(diphosphate)  (cytosol)
   Genes: ppx2 or Cgl0373

84. hydroxyethylthiazole kinase, EC 2.7.1.50
   4-Methyl-5-(2-hydroxyethyl)-thiazole + ATP -> 4-Methyl-5-(2-phosphoethyl)-thiazole + ADP + H+  (cytosol)
   Genes: thiM

85. 6-hydroxymethyl-dihydropterin pyrophosphokinase, EC 2.7.6.3
   6-hydroxymethyl dihydropterin + ATP -> 6-hydroxymethyl-dihydropterin pyrophosphate + AMP + H+  (cytosol)
   Genes: folK

86. isochorismate synthase, EC 5.4.4.2
   chorismate <-> Isochorismate  (cytosol)
   Genes: CGL_RS06430

87. Lipoate-ATP adenylate transferase, EC 2.7.7.63, 6.3.1.20
   ATP + Lipoate -> Lipoyl-AMP + Diphosphate  (cytosol)
   Genes: Cgl1074

88. Lipoyl-adenylate protein ligase
   Lipoyl-AMP -> AMP + Lipoate (protein bound)  (cytosol)
   Genes: Cgl1074

89. Lipoyl(octanoyl) transferase, EC 2.3.1.181
   H+ + Octanoyl-ACP (n-C8:0ACP) -> acyl carrier protein + Octanoate (protein bound)  (cytosol)
   Genes: lipB

90. Lipoate synthase, EC 2.8.1.8
   [4Fe-4S] iron-sulfur cluster + 2 S-Adenosyl-L-methionine + H+ + NAD+ + Octanoate (protein bound) -> [2Fe-2S] iron-sulfur cluster + 2 5'-Deoxyadenosine + 2 Fe2+ + Lipoate (protein bound) + 2 L-Methionine + NADH  (cytosol)
   Genes: lipA

91. 3-methyl-2-oxobutanoate hydroxymethyltransferase, EC 2.1.2.11
   3-Methyl-2-oxobutanoate + H2O + 5,10-Methylenetetrahydrofolate -> 2-Dehydropantoate + 5,6,7,8-Tetrahydrofolate  (cytosol)
   Genes: panB

92. 2-dehydropantoate 2-reductase, EC 1.1.1.169
   2-Dehydropantoate + H+ + NADPH -> NADP+ + (R)-Pantoate  (cytosol)
   Genes: CGL_RS05435

93. NAD diphosphatase, EC 3.6.1.22
   H2O + NAD+ -> AMP + 2 H+ + NMN  (cytosol)
   Genes: CGL_RS03880 or ligA

94. NAD kinase, EC 2.7.1.23
   ATP + NAD+ -> ADP + H+ + NADP+  (cytosol)
   Genes: Cgl1413

95. NADP phosphatase, EC 3.1.3.-, 3.1.3.1, 3.1.3.2
   H2O + NADP+ -> NAD+ + Phosphate  (cytosol)
   Genes: Cgl0299 or CGL_RS02110 or CGL_RS05745

96. NAD synthase (nh3), EC 6.3.1.5
   ATP + Deamino-NAD+ + Ammonium -> AMP + H+ + NAD+ + Diphosphate  (cytosol)
   Genes: nadE

97. nicotinamidase, EC 3.5.1.19
   H2O + Nicotinamide -> Nicotinate + Ammonium  (cytosol)
   Genes: CGL_RS12350

98. Octanoate non-lipoylated apo domain ligase
   ATP + H+ + octanoate (n-C8:0) -> AMP + Octanoate (protein bound) + Diphosphate  (cytosol)
   Genes: Cgl1074

99. 2-Octaprenyl-6-methoxy-benzoquinol methylase, EC 2.1.1.201
   2-Octaprenyl-6-methoxy-1,4-benzoquinol + S-Adenosyl-L-methionine -> 2-Octaprenyl-3-methyl-6-methoxy- 1,4-benzoquinol + S-Adenosyl-L-homocysteine + H+  (cytosol)
   Genes: CGL_RS02390

100. pyridoxamine kinase, EC 2.7.1.35
   ATP + Pyridoxamine -> ADP + H+ + Pyridoxamine 5'-phosphate  (cytosol)
   Genes: CGL_RS04575 and thiD

101. pyridoxal kinase, EC 2.7.1.35
   ATP + Pyridoxal -> ADP + H+ + Pyridoxal 5'-phosphate  (cytosol)
   Genes: CGL_RS04575 and thiD

102. D-alanine transaminase, EC 2.1.2.1
   D-Alanine + Pyridoxal 5'-phosphate -> Pyridoxamine 5'-phosphate + Pyruvate  (cytosol)
   Genes: glyA

103. alanine transaminase, EC 2.1.2.1
   L-Alanine + Pyridoxal 5'-phosphate -> Pyridoxamine 5'-phosphate + Pyruvate  (cytosol)
   Genes: glyA

104. pyridoxine kinase, EC 2.7.1.35
   ATP + Pyridoxine -> ADP + H+ + Pyridoxine 5'-phosphate  (cytosol)
   Genes: CGL_RS04575 and thiD

105. o-succinylbenzoate-CoA ligase, EC 6.2.1.26
   ATP + CoA + o-Succinylbenzoate -> AMP + Diphosphate + O-Succinylbenzoyl-CoA  (cytosol)
   Genes: Cgl0450

106. 1,4-dihydroxy-2-napthoyl-CoA synthase, EC 4.1.3.36
   H+ + O-Succinylbenzoyl-CoA -> 1,4-dihydroxy-2-napthoyl-CoA + H2O  (cytosol)
   Genes: cg2548

107. 1,4-dihydroxy-2-napthoyl-CoA thioesterase
   1,4-dihydroxy-2-napthoyl-CoA + H2O -> CoA + 1,4-Dihydroxy-2-naphthoate + H+  (cytosol)
   Genes: CGL_RS08305

108. naphthoate synthase, EC 4.1.3.36
   O-Succinylbenzoyl-CoA -> CoA + 1,4-Dihydroxy-2-naphthoate  (cytosol)
   Genes: CGL_RS02350

109. tyrosine lyase, EC 2.8.1.10
   S-Adenosyl-L-methionine + NADPH + L-Tyrosine -> P-Cresol + 5'-Deoxyadenosine + Dehydroglycine + H+ + L-Methionine + NADP+  (cytosol)
   Genes: CGL_RS10145